5-(4-benzyloxyphenyl)-4S-(7-phenylheptanoylamino)pentanoic acid
Rattus norvegicus, Comparative Toxicogenomics Database, MeSH C503211

5-(4-benzyloxyphenyl)-4S-(7-phenylheptanoylamino)pentanoic acid results in decreased activity of protein:
- Pla2g2a (PMID 12967936)
